MNXR203553: reaction in the MetaNetX namespace

Reaction: 2 reduced [adrenodoxin] + O2 + 2-deoxyecdysone = 2 oxidized [adrenodoxin] + ecdysone + H2O
Not balanced or not checked.
Compounds:
- reduced [adrenodoxin] (MNXM1091352; rheaG:9998)
- O2 (MNXM735438; chebi:15379), O2, charge 0, SMILES O=O
- 2-deoxyecdysone (MNXM739339; chebi:19566), C27H44O5, charge 0, SMILES C[C@H]([C@H](O)CCC(C)(C)O)[C@H]1CC[C@@]2(O)C3=CC(=O)[C@@H]4C[C@@H](O)CC[C@]4(C)[C@H]3CC[C@]12C
- oxidized [adrenodoxin] (MNXM1091353; rheaG:9999)
- ecdysone (MNXM727021; chebi:16688), C27H44O6, charge 0, SMILES C[C@H]([C@H](O)CCC(C)(C)O)[C@H]1CC[C@@]2(O)C3=CC(=O)[C@@H]4C[C@@H](O)[C@@H](O)C[C@]4(C)[C@H]3CC[C@]12C
- H2O (WATER; mnx:WATER), H2O, charge 0, SMILES [H]O[H]

The same reaction in each source database:
- Rhea 82351: 2-deoxyecdysone + 2 reduced [adrenodoxin] + O2 + 2 H(+) = ecdysone + 2 oxidized [adrenodoxin] + H2O
